72 kDa inositol polyphosphate 5-phosphatase (gene INPP5E, UniProt Q9NRR6, HMDBP01572, locus 9q34.3); also called Phosphatidylinositol polyphosphate 5-phosphatase type IV, Phosphatidylinositol-4,5-bisphosphate 5-phosphatase, Phosphatidylinositol 4,5-bisphosphate 5-phosphatase

Organism: Homo sapiens
Type: enzyme
EC: 3.1.3.36, 3.1.3.86
Location: Cytoplasm; Peripheral membrane protein; Cytoplasmic side; Golgi apparatus; Golgi stack membrane; cytoskeleton; cilium axoneme
General function: Involved in inositol-polyphosphate 5-phosphatase activity
Specific function: Converts phosphatidylinositol 3,4,5-trisphosphate (PtdIns 3,4,5-P3) to PtdIns-P2. Specific for lipid substrates, inactive towards water soluble inositol phosphates.
Domains: Exo_endo_phos (PF03372)

Reactions
1-phosphatidyl-1D-myo-inositol 4,5-bisphosphate + Water = 1-phosphatidyl-1D-myo-inositol 4-phosphate + Phosphate (experimental data)
1-Phosphatidyl-D-myo-inositol 4,5-bisphosphate + Water = 1-Phosphatidyl-1D-myo-inositol 4-phosphate + Phosphate (experimental data; R04404)

Pathways
Inositol phosphate metabolism (map00562); Joubert syndrome (SMP00582); Phosphatidylinositol Phosphate Metabolism (SMP00463); Phosphatidylinositol signaling system (map04070)

Associated metabolites
Phosphate; Water

Gene Ontology
Biological process: small molecule metabolic process; phosphatidylinositol phosphorylation; phosphatidylinositol biosynthetic process; phosphatidylinositol dephosphorylation; inositol phosphate dephosphorylation; positive regulation of neuron projection development
Cellular component: cytosol; plasma membrane; cytoskeleton; Golgi cisterna membrane; cilium axoneme
Function: hydrolase activity, acting on ester bonds; catalytic activity; hydrolase activity; phosphoric ester hydrolase activity; phosphatase activity; inositol or phosphatidylinositol phosphatase activity
Molecular function: inositol-polyphosphate 5-phosphatase activity; phosphatidylinositol-4,5-bisphosphate 5-phosphatase activity

References
PMID 15489334, PMID 17525332, PMID 15164053, PMID 17287340, PMID 10764818, PMID 19668215, PMID 19668216